iCN718: Fatty acid biosynthesis     (pentadecanoic acid; c15:0)
Organism: Acinetobacter baumannii AYE
1 reaction and 8 genes.

reaction | equation | compartment | EC | gene rule | PMID
PENACP | 6 Malonyl-[acyl-carrier protein] + 12 NADPH + Propanoyl-ACP => 6 Acyl carrier protein + 6 CO2 + 12 NADP+ + Pentadecanoyl-ACP | cytosol | - | ABAYE_RS07935 or ABAYE_RS08850 or ABAYE_RS11380 or (ABAYE_RS14915 and ABAYE_RS16180 and ABAYE_RS14690 and ABAYE_RS12850 and ABAYE_RS08270) | -